toluate 1,2-dioxygenase electron transfer component (xylZ, PA2516)

Organism: Pseudomonas aeruginosa PAO1
Location: Cytoplasmic
General function: carbon utilization, generation of precursor metabolites and energy, cellular catabolic process, oxidation-reduction process
Specific function: benzoate 1,2-dioxygenase activity, 2 iron, 2 sulfur cluster binding, oxidoreductase activity, iron-sulfur cluster binding, electron carrier activity

Gene Ontology
Function: benzoate 1,2-dioxygenase activity; 2 iron, 2 sulfur cluster binding; oxidoreductase activity; iron-sulfur cluster binding; electron carrier activity
Process: carbon utilization; generation of precursor metabolites and energy; cellular catabolic process; oxidation-reduction process